Pathway: L-arginine biosynthesis
Organism: Aspergillus fischeri (strain ATCC 1020 / DSM 3700 / CBS 544.65 / FGSC A1164 / JCM 1740 / NRRL 181 / WB 181) (Neosartorya fischeri)

Class: Amino-acid biosynthesis

Sub-pathway: L-ornithine and N-acetyl-L-glutamate from L-glutamate and N(2)-acetyl-L-ornithine (cyclic)
Step 1 of 1: Arginine biosynthesis bifunctional protein ArgJ, mitochondrial, gene NFIA_079180, UniProt A1DF20, EC 2.3.1.35, 2.3.1.1
  N(2)-acetyl-L-ornithine + L-glutamate = N-acetyl-L-glutamate + L-ornithine [RHEA:15349]
  L-glutamate + acetyl-CoA = N-acetyl-L-glutamate + CoA + H(+) [RHEA:24292]
  Location: Mitochondrion matrix
  Function: Catalyzes two activities which are involved in the cyclic version of arginine biosynthesis: the synthesis of acetylglutamate from glutamate and acetyl-CoA, and of ornithine by transacetylation between acetylornithine and glutamate.
  Evidence for the pathway: by sequence model

Sub-pathway: N(2)-acetyl-L-ornithine from L-glutamate
Step 1 of 4: Arginine biosynthesis bifunctional protein ArgJ, mitochondrial, gene NFIA_079180, UniProt A1DF20, EC 2.3.1.35, 2.3.1.1
  N(2)-acetyl-L-ornithine + L-glutamate = N-acetyl-L-glutamate + L-ornithine [RHEA:15349]
  L-glutamate + acetyl-CoA = N-acetyl-L-glutamate + CoA + H(+) [RHEA:24292]
  Location: Mitochondrion matrix
  Function: Catalyzes two activities which are involved in the cyclic version of arginine biosynthesis: the synthesis of acetylglutamate from glutamate and acetyl-CoA, and of ornithine by transacetylation between acetylornithine and glutamate.
  Evidence for the pathway: by sequence model
Step 1 of 4: Amino-acid acetyltransferase, mitochondrial, gene arg2, UniProt A1DH62, EC 2.3.1.1
  L-glutamate + acetyl-CoA = N-acetyl-L-glutamate + CoA + H(+) [RHEA:24292]
  Location: Mitochondrion

Sub-pathway: carbamoyl phosphate from bicarbonate
Step 1 of 1: Carbamoyl phosphate synthase arginine-specific small chain, gene cpa1, UniProt A1CZ92, EC 6.3.5.5
  hydrogencarbonate + L-glutamine + 2 ATP + H2O = carbamoyl phosphate + L-glutamate + 2 ADP + phosphate + 2 H(+) [RHEA:18633]
  L-glutamine + H2O = L-glutamate + NH4(+) [RHEA:15889]
  Location: Mitochondrion matrix
  Evidence for the pathway: by similarity
